Organism: Saccharomyces cerevisiae S288C
Source: YMDB

Reactions of these enzymes among the pathway's metabolites:
1. O-Succinyl-L-homoserine + water <=> hydron + Ammonium + 2-Ketobutyric acid + Succinic acid; enzyme: Putative cystathionine gamma-synthase YML082W (Q04533)
2. Cyanide + Thiosulfate => Thiocyanate + Sulfite + Hydrogen Ion; enzyme: Putative thiosulfate sulfurtransferase (TUM1)
3. Sulfite + NADPH + hydron => water + NADP + Hydrogen sulfide; enzyme: Sulfite reductase [NADPH] subunit beta (ECM17), NADPH-dependent diflavin oxidoreductase 1 (TAH18)
4. Hydrogen sulfide + O-acetyl-L-serine <=> L-Cysteine + Acetic acid + hydron; enzyme: Putative cysteine synthase (MCY1)
5. L-Cysteine => hydron + Hydrogen sulfide + 2-Aminoacrylic acid; enzyme: Putative cysteine synthase (MCY1), Uncharacterized trans-sulfuration enzyme YHR112C (P38716)
6. Acetylhomoserine + Hydrogen sulfide => Acetic acid + Hydrogen Ion + Homocysteine; enzyme: Protein MET17 (MET17)
7. Homocysteine + L-Serine => water + L-Cystathionine; enzyme: Cystathionine beta-synthase (CYS4)
8. water + L-Cystathionine => Ammonium + L-Cysteine + 2-Ketobutyric acid; enzyme: Cystathionine gamma-lyase (CYS3)
9. L-Cysteine + O-Acetyl-L-homoserine => Acetic acid + L-Cystathionine + hydron; enzyme: Putative cystathionine gamma-synthase YML082W (Q04533)
10. L-Cystathionine + water => L-Homocysteine + Pyruvic acid + Ammonium; enzyme: Cystathionine beta-lyase (STR3), Putative cystathionine beta-lyase (IRC7)
11. Homocysteine + Pyruvic acid + Ammonium => water + L-Cystathionine; enzyme: Cystathionine beta-lyase (STR3), Putative cystathionine beta-lyase (IRC7)
12. L-Homocysteine + L-Serine => L-Cystathionine + water; enzyme: Cystathionine beta-synthase (CYS4)
13. NADP + water + Hydrogen sulfide <=> hydron + Sulfite + NADPH; enzyme: Sulfite reductase [NADPH] subunit beta (ECM17), Sulfite reductase [NADPH] flavoprotein component (MET10)
14. Taurine + Oxoglutaric acid + oxygen => Sulfite + Succinic acid + Carbon dioxide + hydron + aminoacetaldehyde; enzyme: Alpha-ketoglutarate-dependent sulfonate dioxygenase (JLP1)
15. Thiosulfate => Sulfate; enzyme: Cytochrome c iso-1 (CYC1), Cytochrome c iso-2 (CYC7)
16. Adenosine triphosphate + hydron + Sulfate => Pyrophosphate + Adenosine phosphosulfate; enzyme: Sulfate adenylyltransferase (MET3), Eukaryotic peptide chain release factor GTP-binding subunit (SUP35)
17. Adenosine phosphosulfate + Adenosine triphosphate => Phosphoadenosine phosphosulfate + ADP + hydron; enzyme: Adenylyl-sulfate kinase (MET14)
18. Adenosine phosphosulfate + Adenosine triphosphate => Phosphoadenosine phosphosulfate + Adenosine diphosphate + Hydrogen Ion; enzyme: Adenylyl-sulfate kinase (MET14)

Proteins:
Sulfate adenylyltransferase (MET3, YJR010W, P08536); Homoserine O-acetyltransferase (MET2, YNL277W, P08465); Putative cysteine synthase (MCY1, YGR012W, P53206); Putative cystathionine gamma-synthase YML082W (YML082W, Q04533); Protein MET17 (MET17, YLR303W, P06106); Cystathionine gamma-lyase (CYS3, YAL012W, P31373); Putative cystathionine gamma-synthase YLL058W (HSU1, YLL058W, Q12198); Cystathionine gamma-synthase (STR2, YJR130C, P47164); Putative thiosulfate sulfurtransferase (TUM1, YOR251C, Q08686); Cystathionine beta-lyase (STR3, YGL184C, P53101); Putative cystathionine beta-lyase (IRC7, YFR055W, P43623); 3'(2'),5'-bisphosphate nucleotidase (HAL2, YOL064C, P32179); Adenylyl-sulfate kinase (MET14, YKL001C, Q02196); Cystathionine beta-synthase (CYS4, YGR155W, P32582); Alpha-ketoglutarate-dependent sulfonate dioxygenase (JLP1, YLL057C, Q12358); Sulfite reductase [NADPH] subunit beta (ECM17, YJR137C, P47169); Phosphoadenosine phosphosulfate reductase (MET16, YPR167C, P18408); Sulfite reductase [NADPH] flavoprotein component (MET10, YFR030W, P39692); Cytochrome c iso-1 (CYC1, YJR048W, P00044); Cytochrome c iso-2 (CYC7, YEL039C, P00045); Eukaryotic peptide chain release factor GTP-binding subunit (SUP35, YDR172W, P05453); Uncharacterized trans-sulfuration enzyme YHR112C (YHR112C, P38716); NADPH-dependent diflavin oxidoreductase 1 (TAH18, YPR048W, Q12181)

Metabolites:
Sulfate; Glyoxylic acid; L-Cysteine; Acetic acid; 2-Ketobutyric acid; Cyanide; Flavin Mononucleotide; L-Homoserine; Adenosine triphosphate; L-Serine; Sulfite; Phosphoadenosine phosphosulfate; Sulfide; Oxoglutaric acid; O-Acetyl-L-homoserine; Pyruvic acid; Pyrophosphate; L-Cystathionine; Adenosine phosphosulfate; FAD; Thiosulfate; 5'-adenylyl sulfate; Succinic acid; Adenosine 3',5'-diphosphate; Pyridoxal 5'-phosphate; Homocysteine; Thiocyanate; Ammonium; NADPH; NADP; L-Homocysteine; FADH2; O-acetyl-L-serine; Hydrogen sulfide; aminoacetaldehyde; Taurine; hydron; water; oxygen; phosphate; Carbon dioxide; ADP; O-Succinyl-L-homoserine; Siroheme; acetate; Magnesium; 2-Aminoacrylic acid; Acetylhomoserine; 4Fe-4S; 2-iminopropanoate

Pathway: Sulfur metabolism (PW002483)